S-adenosylmethioninamine biosynthesis in Mesocricetus auratus (Golden hamster)

Class: Amine and polyamine biosynthesis

Sub-pathway: S-adenosylmethioninamine from S-adenosyl-L-methionine
Step 1 of 1: S-adenosylmethionine decarboxylase proenzyme, gene AMD1, UniProt P28918, EC 4.1.1.50
  S-adenosyl-L-methionine + H(+) = S-adenosyl 3-(methylsulfanyl)propylamine + CO2 [RHEA:15981]
  Cofactors: pyruvate
  Function: Essential for biosynthesis of the polyamines spermidine and spermine. Promotes maintenance and self-renewal of embryonic stem cells, by maintaining spermine levels.
